glycosyltransferase AglI
KEGG ortholog K23685
Symbol: aglI
EC: 2.4.1.-
